Action of GPR68 in senescent cells and tumor cells
Acid sensing to inflammaging: mechanisms and therapeutic promise of GPR68 (OGR1) in aging-related diseases. Jianlei Wei, et al. Front Aging. 2025;6(NA). PMC12580631, F1

Mechanism of action of GPR68 in senescent cells and tumor cells. During aging, extracellular acidification activates the GPR68 signaling pathway, leading to restricted cell proliferation and inducing cellular senescence. In tumors, reduced extracellular acidification inhibits GPR68 pathway activation, thereby inducing tumor cell death. Abbreviations: CaN, calcineurin; cAMP, cyclic adenosine monophosphate; Gq/11, G protein alpha-q/11 subunit; Gsα, protein alpha-s subunit; H+, hydrogen ion; GPR68, G protein-coupled receptor 68; IP3, inositol 1,4,5-trisphosphate; β/γ, beta/Gamma Subunit

Possible Homo sapiens genes, matched automatically to the figure's text: CAMP
